Relations of Homo sapiens MIR6891 in Comparative Toxicogenomics Database, through Pathway Commons

MIR6891 is affected by sodium arsenite [PMID 34032870].